Glycolysis in Acholeplasma laidlawii (strain PG-8A)

Class: Carbohydrate degradation

Sub-pathway: D-glyceraldehyde 3-phosphate and glycerone phosphate from D-glucose
Step 2 of 4: Glucose-6-phosphate isomerase, gene pgi (ACL_1358), UniProt A9NHX0, EC 5.3.1.9
  alpha-D-glucose 6-phosphate = beta-D-fructose 6-phosphate [RHEA:11816]
  Location: Cytoplasm
  Function: Catalyzes the reversible isomerization of glucose-6-phosphate to fructose-6-phosphate.
  Evidence for the pathway: by sequence model

Sub-pathway: pyruvate from D-glyceraldehyde 3-phosphate
Step 2 of 5: Phosphoglycerate kinase, gene pgk (ACL_1209), UniProt A9NHH8, EC 2.7.2.3
  (2R)-3-phosphoglycerate + ATP = (2R)-3-phospho-glyceroyl phosphate + ADP [RHEA:14801]
  Location: Cytoplasm
  Evidence for the pathway: by sequence model
Step 3 of 5: 2,3-bisphosphoglycerate-independent phosphoglycerate mutase, gene gpmI (ACL_0400), UniProt A9NF91, EC 5.4.2.12
  (2R)-2-phosphoglycerate = (2R)-3-phosphoglycerate [RHEA:15901]
  Cofactors: Mn(2+)
  Evidence for the pathway: by sequence model
Step 4 of 5: Enolase, gene eno (ACL_0402), UniProt A9NF93, EC 4.2.1.11
  (2R)-2-phosphoglycerate = phosphoenolpyruvate + H2O [RHEA:10164]
  Cofactors: Mg(2+)
  Location: Cytoplasm. Secreted. Cell surface
  Evidence for the pathway: by sequence model
